Reactions with no subsystem in Mycobacterium tuberculosis H37Rv (part 3 of 4)
Subsystem of OptFlux repository model GSMN-TB, a genome-scale metabolic model of Mycobacterium tuberculosis H37Rv. It holds 723 reactions and 707 genes.

- OCTANOYL-COA + FAD + NAD + COA → Hexanoyl-CoA + FADH2 + NADH + ACCOA in the cytosol. R562, encoded by (fadE1 [Rv0131c] or fadE2 [Rv0154c] or Rv0215c or fadE4 [Rv0231] or fadE5 [Rv0244c] or fadE6 [Rv0271c] or fadE7 [Rv0400c] or fadE9 [Rv0752c] or fadE10 [Rv0873] or fadE12 [Rv0972c] or fadE13 [Rv0975c] or mbtN [Rv1346] or fadE15 [Rv1467c] or fadE16 [Rv1679] or fadE18 [Rv1933c] or fadE17 [Rv1934c] or fadE20 [Rv2724c] or fadE21 [Rv2789c] or fadE22 [Rv3061c] or fadE24 [Rv3139] or fadE23 [Rv3140] or fadE25 [Rv3274c] or fadE26 [Rv3504] or fadE27 [Rv3505] or fadE29 [Rv3543c] or fadE28 [Rv3544c] or fadE30 [Rv3560c] or fadE31 [Rv3562] or fadE32 [Rv3563] or fadE33 [Rv3564] or fadE34 [Rv3573c] or fadE36 [Rv3761c] or fadE35 [Rv3797] or fadE8 [Rv0672] or fadE19 [Rv2500c]) and (echA1 [Rv0222] or echA2 [Rv0456c] or echA3 [Rv0632c] or echA4 [Rv0673] or echA5 [Rv0675] or echA7 [Rv0971c] or echA8 [Rv1070c] or echA9 [Rv1071c] or echA11 [Rv1141c] or echA10 [Rv1142c] or echA12 [Rv1472] or echA13 [Rv1935c] or echA14 [Rv2486] or echA15 [Rv2679] or echA16 [Rv2831] or echA17 [Rv3039c] or echA19 [Rv3516] or echA20 [Rv3550] or echA21 [Rv3774] or echA6 [Rv0905] or Rv3374 or echA18 [Rv3373]) and (fadB2 [Rv0468] or fadB3 [Rv1715] or fadB5 [Rv1912c] or fadB4 [Rv3141]) and (fadA2 [Rv0243] or fadA3 [Rv1074c] or fadA5 [Rv3546] or fadA6 [Rv3556c] or fadA4 [Rv1323] or Rv0859).
- Hexanoyl-CoA + FAD + NAD + COA → BUTANOYL-COA + FADH2 + NADH + ACCOA in the cytosol. R563, encoded by (fadE1 [Rv0131c] or fadE2 [Rv0154c] or Rv0215c or fadE4 [Rv0231] or fadE5 [Rv0244c] or fadE6 [Rv0271c] or fadE7 [Rv0400c] or fadE9 [Rv0752c] or fadE10 [Rv0873] or fadE12 [Rv0972c] or fadE13 [Rv0975c] or mbtN [Rv1346] or fadE15 [Rv1467c] or fadE16 [Rv1679] or fadE18 [Rv1933c] or fadE17 [Rv1934c] or fadE20 [Rv2724c] or fadE21 [Rv2789c] or fadE22 [Rv3061c] or fadE24 [Rv3139] or fadE23 [Rv3140] or fadE25 [Rv3274c] or fadE26 [Rv3504] or fadE27 [Rv3505] or fadE29 [Rv3543c] or fadE28 [Rv3544c] or fadE30 [Rv3560c] or fadE31 [Rv3562] or fadE32 [Rv3563] or fadE33 [Rv3564] or fadE34 [Rv3573c] or fadE36 [Rv3761c] or fadE35 [Rv3797] or fadE8 [Rv0672] or fadE19 [Rv2500c]) and (echA1 [Rv0222] or echA2 [Rv0456c] or echA3 [Rv0632c] or echA4 [Rv0673] or echA5 [Rv0675] or echA7 [Rv0971c] or echA8 [Rv1070c] or echA9 [Rv1071c] or echA11 [Rv1141c] or echA10 [Rv1142c] or echA12 [Rv1472] or echA13 [Rv1935c] or echA14 [Rv2486] or echA15 [Rv2679] or echA16 [Rv2831] or echA17 [Rv3039c] or echA19 [Rv3516] or echA20 [Rv3550] or echA21 [Rv3774] or echA6 [Rv0905] or Rv3374 or echA18 [Rv3373]) and (fadB2 [Rv0468] or fadB3 [Rv1715] or fadB5 [Rv1912c] or fadB4 [Rv3141]) and (fadA2 [Rv0243] or fadA3 [Rv1074c] or fadA5 [Rv3546] or fadA6 [Rv3556c] or fadA4 [Rv1323] or Rv0859).
- BUTANOYL-COA + FAD + NAD + COA → FADH2 + NADH + 2 ACCOA in the cytosol. R564, encoded by (fadE1 [Rv0131c] or fadE2 [Rv0154c] or Rv0215c or fadE4 [Rv0231] or fadE5 [Rv0244c] or fadE6 [Rv0271c] or fadE7 [Rv0400c] or fadE9 [Rv0752c] or fadE10 [Rv0873] or fadE12 [Rv0972c] or fadE13 [Rv0975c] or mbtN [Rv1346] or fadE15 [Rv1467c] or fadE16 [Rv1679] or fadE18 [Rv1933c] or fadE17 [Rv1934c] or fadE20 [Rv2724c] or fadE21 [Rv2789c] or fadE22 [Rv3061c] or fadE24 [Rv3139] or fadE23 [Rv3140] or fadE25 [Rv3274c] or fadE26 [Rv3504] or fadE27 [Rv3505] or fadE29 [Rv3543c] or fadE28 [Rv3544c] or fadE30 [Rv3560c] or fadE31 [Rv3562] or fadE32 [Rv3563] or fadE33 [Rv3564] or fadE34 [Rv3573c] or fadE36 [Rv3761c] or fadE35 [Rv3797] or fadE8 [Rv0672] or fadE19 [Rv2500c]) and (echA1 [Rv0222] or echA2 [Rv0456c] or echA3 [Rv0632c] or echA4 [Rv0673] or echA5 [Rv0675] or echA7 [Rv0971c] or echA8 [Rv1070c] or echA9 [Rv1071c] or echA11 [Rv1141c] or echA10 [Rv1142c] or echA12 [Rv1472] or echA13 [Rv1935c] or echA14 [Rv2486] or echA15 [Rv2679] or echA16 [Rv2831] or echA17 [Rv3039c] or echA19 [Rv3516] or echA20 [Rv3550] or echA21 [Rv3774] or echA6 [Rv0905] or Rv3374 or echA18 [Rv3373]) and (fadB2 [Rv0468] or fadB3 [Rv1715] or fadB5 [Rv1912c] or fadB4 [Rv3141]) and (fadA2 [Rv0243] or fadA3 [Rv1074c] or fadA5 [Rv3546] or fadA6 [Rv3556c] or fadA4 [Rv1323] or Rv0859).
- COPROPORPHYRINOGEN-III + 2 SAM → ProtoporphyrinogenIX + 2 MET + 2 CO2 in the cytosol. R436, encoded by hemN [Rv2388C].
- UroporphyrinogenIII + 2 SAM → PRECORIN-2 + 2 SAH in the cytosol. R440, encoded by cysG [Rv2847c] or hemD [Rv0511].
- PRECORIN-2 + SAM → PRECORIN-3A + SAH in the cytosol. R441, encoded by cobIJ [Rv2066].
- PRECORIN-3A + O2 → PRECORIN-3B in the cytosol. R442, encoded by cobG [Rv2064].
- PRECORIN-3B + SAM → PRECORIN-4B + SAH in the cytosol. R443, encoded by cobIJ [Rv2066].
- PRECORIN-4B + SAM → PRECORIN-5 + SAH in the cytosol. R444, encoded by cobM [Rv2071c].
- PRECORIN-5 + SAM → PRECORIN-6X + SAH + AC in the cytosol. R445, encoded by unknown gene.
- PRECORIN-6X + NADPH → PRECORIN-6Y + NADP in the cytosol. R446, encoded by cobK [Rv2070c].
- PRECORIN-6Y + 2 SAM → PRECORIN-8X + 2 SAH + CO2 in the cytosol. R447, encoded by cobL [Rv2072c].
- PRECORIN-8X → HYDROGENOBYRINATE in the cytosol. R448, encoded by cobH [Rv2065].
- HYDROGENOBYRINATE + 2 ATP + 2 GLN → HYDROGENOBYRINATE-A-C-DIAMIDE + 2 PI + 2 ADP + 2 GLU in the cytosol. R449, encoded by cobB [Rv2848c].
- HYDROGENOBYRINATE-A-C-DIAMIDE + ATP + CO-II → COB-II-RINICACID-A-C-DIAMIDE + ADP + PI in the cytosol. R450, encoded by unknown gene.
- COB-II-RINICACID-A-C-DIAMIDE + NADH → COB-I-RINICACID-A-C-DIAMIDE + NAD in the cytosol. R451, encoded by unknown gene.
- COB-I-RINICACID-A-C-DIAMIDE + ATP → ADENOSYL-COBRINICACID-A-C-DIAMIDE + PPi in the cytosol. R452, encoded by cobO [Rv2849c].
- ADENOSYL-COBRINICACID-A-C-DIAMIDE + 4 ATP + 4 GLN → ADENOSYL-COBRATE + 4 ADP + 4 PI + 4 GLU in the cytosol. R453, encoded by cobQ1 [Rv0255c].
- ADENOSYL-COBRATE + (R)-1-aminopropan-2-ol → Adenosyl cobinamide in the cytosol. R454, encoded by cobC [Rv2231c].
- Adenosyl cobinamide + ATP → ADENOSYLCOBINIMIDE-P + ADP in the cytosol. R455, encoded by cobU [Rv0254c].
- ADENOSYLCOBINIMIDE-P + GTP → Adenosylcobinamide-GDP + PPi in the cytosol. R456, encoded by unknown gene.
- Adenosylcobinamide-GDP → COB-I + GMP in the cytosol. R457, encoded by cobS [Rv2208].
- SER + HCYS → LLCT in the cytosol. R257, encoded by cbs [Rv1077].
- LLCT → OBUT + NH3 + CYS in the cytosol. R258, encoded by metB [Rv1079].
- OBUT + NH3 + CYS → LLCT in the cytosol. R181, encoded by metB [Rv1079].
- CYS → NH3 + PYR + H2S in the cytosol. R189, encoded by csd [Rv1464].
- H2SO3 + 6 FERO ⇌ 6 FERI + H2S in the cytosol. R112, encoded by sirA [Rv2391].
- NADP + 2 FERO ⇌ 2 FERI + NADPH in the cytosol. R133, encoded by fprA [Rv3106] or fprB [Rv0886].
- OAHSER + H2S → AC + HCYS in the cytosol. R254, encoded by metB [Rv1079].
- OSLHSER + H2S → SUCC + HCYS in the cytosol. R255, encoded by metB [Rv1079].
- CYS + OSLHSER → SUCC + LLCT in the cytosol. R240, encoded by metB [Rv1079].
- 4PPNTO + CYS + CTP → 4PPNCYS + CMP + PPi in the cytosol. R394, encoded by dfp [Rv1391].
- 4PPNCYS → 4PPNTE + CO2 in the cytosol. R395, encoded by dfp [Rv1391].
- 4PPNTE + ATP → DPCOA + PPi in the cytosol. R396, encoded by kdtB [Rv2965c].
- DPCOA + ATP → ADP + COA in the cytosol. R397, encoded by coaE [Rv1631].
- CYS + FE2 → FERO + ALA in the cytosol. R411, encoded by iscS [Rv3025c] or csd [Rv1464].
- MOAD-COOH + CYS + ATP → MOAD-COSH + AMP + SER + PPi in the cytosol. R460, encoded by moeB1 [Rv3206c] and iscS [Rv3025c].
- MOAD-COSH + 8-amino-2,12,12-trihydroxy-4,4a,5a,6,9,10,11,11a,12,12a-decahydro-[1,3,2]dioxaphosphinino[4',5':5,6]pyrano[3,2-g]pteridine 2-oxide → MOLYBDOPTERIN + MOAD-COOH in the cytosol. R462, encoded by (moaE1 [Rv3119] or moaE2 [Rv0866]) and Rv3322c.
- MOLYBDOPTERIN + MO2 → MOLYBDENUM in the cytosol. R463, encoded by moeA1 [Rv0994] or Rv0438.
- MOLYBDENUM + GTP → MOLYBDOPTERIN-GDP + PPi in the cytosol. R464, encoded by mobA [Rv2453c].
- SER → NH3 + PYR in the cytosol. R188, encoded by sdaA [Rv0069c].
- CDPDG + SER ⇌ CMP + PS in the cytosol. R589, encoded by pssA [Rv0436c].
- 1.23 PS → PE + 1.23 CO2 in the cytosol. PE, encoded by psd [Rv0437c].
- PI + OBUT + O2 → PROPIONYLP + CO2 in the cytosol. R183, encoded by unknown gene.
- OMVAL + METTHF → AKP + THF in the cytosol. R390, encoded by panB [Rv2225].
- AKP + NADPH → PANT + NADP in the cytosol. R391, encoded by Rv2573.
- PANT + bALA + ATP → PNTO + AMP + PPi in the cytosol. R392, encoded by panC [Rv3602c].
- PNTO + ATP → 4PPNTO + ADP in the cytosol. R393, encoded by coaA [Rv1092c].
- CIS-DELTA-5-TETRADECANOYL-COA + FAD + NAD + COA → CIS-DELTA-3-DODECANOYL-COA + FADH2 + NADH + ACCOA in the cytosol. R567, encoded by (fadE1 [Rv0131c] or fadE2 [Rv0154c] or Rv0215c or fadE4 [Rv0231] or fadE5 [Rv0244c] or fadE6 [Rv0271c] or fadE7 [Rv0400c] or fadE9 [Rv0752c] or fadE10 [Rv0873] or fadE12 [Rv0972c] or fadE13 [Rv0975c] or mbtN [Rv1346] or fadE15 [Rv1467c] or fadE16 [Rv1679] or fadE18 [Rv1933c] or fadE17 [Rv1934c] or fadE20 [Rv2724c] or fadE21 [Rv2789c] or fadE22 [Rv3061c] or fadE24 [Rv3139] or fadE23 [Rv3140] or fadE25 [Rv3274c] or fadE26 [Rv3504] or fadE27 [Rv3505] or fadE29 [Rv3543c] or fadE28 [Rv3544c] or fadE30 [Rv3560c] or fadE31 [Rv3562] or fadE32 [Rv3563] or fadE33 [Rv3564] or fadE34 [Rv3573c] or fadE36 [Rv3761c] or fadE35 [Rv3797] or fadE8 [Rv0672] or fadE19 [Rv2500c]) and (echA1 [Rv0222] or echA2 [Rv0456c] or echA3 [Rv0632c] or echA4 [Rv0673] or echA5 [Rv0675] or echA7 [Rv0971c] or echA8 [Rv1070c] or echA9 [Rv1071c] or echA11 [Rv1141c] or echA10 [Rv1142c] or echA12 [Rv1472] or echA13 [Rv1935c] or echA14 [Rv2486] or echA15 [Rv2679] or echA16 [Rv2831] or echA17 [Rv3039c] or echA19 [Rv3516] or echA20 [Rv3550] or echA21 [Rv3774] or echA6 [Rv0905] or Rv3374 or echA18 [Rv3373]) and (fadB2 [Rv0468] or fadB3 [Rv1715] or fadB5 [Rv1912c] or fadB4 [Rv3141]) and (fadA2 [Rv0243] or fadA3 [Rv1074c] or fadA5 [Rv3546] or fadA6 [Rv3556c] or fadA4 [Rv1323] or Rv0859).
- CIS-DELTA-3-DODECANOYL-COA → TRANS-DELTA-2-DODECANOYL-COA in the cytosol. R568, encoded by (fadE1 [Rv0131c] or fadE2 [Rv0154c] or Rv0215c or fadE4 [Rv0231] or fadE5 [Rv0244c] or fadE6 [Rv0271c] or fadE7 [Rv0400c] or fadE9 [Rv0752c] or fadE10 [Rv0873] or fadE12 [Rv0972c] or fadE13 [Rv0975c] or mbtN [Rv1346] or fadE15 [Rv1467c] or fadE16 [Rv1679] or fadE18 [Rv1933c] or fadE17 [Rv1934c] or fadE20 [Rv2724c] or fadE21 [Rv2789c] or fadE22 [Rv3061c] or fadE24 [Rv3139] or fadE23 [Rv3140] or fadE25 [Rv3274c] or fadE26 [Rv3504] or fadE27 [Rv3505] or fadE29 [Rv3543c] or fadE28 [Rv3544c] or fadE30 [Rv3560c] or fadE31 [Rv3562] or fadE32 [Rv3563] or fadE33 [Rv3564] or fadE34 [Rv3573c] or fadE36 [Rv3761c] or fadE35 [Rv3797] or fadE8 [Rv0672] or fadE19 [Rv2500c]) and (echA1 [Rv0222] or echA2 [Rv0456c] or echA3 [Rv0632c] or echA4 [Rv0673] or echA5 [Rv0675] or echA7 [Rv0971c] or echA8 [Rv1070c] or echA9 [Rv1071c] or echA11 [Rv1141c] or echA10 [Rv1142c] or echA12 [Rv1472] or echA13 [Rv1935c] or echA14 [Rv2486] or echA15 [Rv2679] or echA16 [Rv2831] or echA17 [Rv3039c] or echA19 [Rv3516] or echA20 [Rv3550] or echA21 [Rv3774] or echA6 [Rv0905] or Rv3374 or echA18 [Rv3373]) and (fadB2 [Rv0468] or fadB3 [Rv1715] or fadB5 [Rv1912c] or fadB4 [Rv3141]) and (fadA2 [Rv0243] or fadA3 [Rv1074c] or fadA5 [Rv3546] or fadA6 [Rv3556c] or fadA4 [Rv1323] or Rv0859).
- TRANS-DELTA-2-DODECANOYL-COA → TRANS-DELTA-2-HYDROXY-DODECANOYL-COA in the cytosol. R569, encoded by (fadE1 [Rv0131c] or fadE2 [Rv0154c] or Rv0215c or fadE4 [Rv0231] or fadE5 [Rv0244c] or fadE6 [Rv0271c] or fadE7 [Rv0400c] or fadE9 [Rv0752c] or fadE10 [Rv0873] or fadE12 [Rv0972c] or fadE13 [Rv0975c] or mbtN [Rv1346] or fadE15 [Rv1467c] or fadE16 [Rv1679] or fadE18 [Rv1933c] or fadE17 [Rv1934c] or fadE20 [Rv2724c] or fadE21 [Rv2789c] or fadE22 [Rv3061c] or fadE24 [Rv3139] or fadE23 [Rv3140] or fadE25 [Rv3274c] or fadE26 [Rv3504] or fadE27 [Rv3505] or fadE29 [Rv3543c] or fadE28 [Rv3544c] or fadE30 [Rv3560c] or fadE31 [Rv3562] or fadE32 [Rv3563] or fadE33 [Rv3564] or fadE34 [Rv3573c] or fadE36 [Rv3761c] or fadE35 [Rv3797] or fadE8 [Rv0672] or fadE19 [Rv2500c]) and (echA1 [Rv0222] or echA2 [Rv0456c] or echA3 [Rv0632c] or echA4 [Rv0673] or echA5 [Rv0675] or echA7 [Rv0971c] or echA8 [Rv1070c] or echA9 [Rv1071c] or echA11 [Rv1141c] or echA10 [Rv1142c] or echA12 [Rv1472] or echA13 [Rv1935c] or echA14 [Rv2486] or echA15 [Rv2679] or echA16 [Rv2831] or echA17 [Rv3039c] or echA19 [Rv3516] or echA20 [Rv3550] or echA21 [Rv3774] or echA6 [Rv0905] or Rv3374 or echA18 [Rv3373]) and (fadB2 [Rv0468] or fadB3 [Rv1715] or fadB5 [Rv1912c] or fadB4 [Rv3141]) and (fadA2 [Rv0243] or fadA3 [Rv1074c] or fadA5 [Rv3546] or fadA6 [Rv3556c] or fadA4 [Rv1323] or Rv0859).
- TRANS-DELTA-2-HYDROXY-DODECANOYL-COA + NAD → DODECANOYL-COA + NADH in the cytosol. R570, encoded by (fadE1 [Rv0131c] or fadE2 [Rv0154c] or Rv0215c or fadE4 [Rv0231] or fadE5 [Rv0244c] or fadE6 [Rv0271c] or fadE7 [Rv0400c] or fadE9 [Rv0752c] or fadE10 [Rv0873] or fadE12 [Rv0972c] or fadE13 [Rv0975c] or mbtN [Rv1346] or fadE15 [Rv1467c] or fadE16 [Rv1679] or fadE18 [Rv1933c] or fadE17 [Rv1934c] or fadE20 [Rv2724c] or fadE21 [Rv2789c] or fadE22 [Rv3061c] or fadE24 [Rv3139] or fadE23 [Rv3140] or fadE25 [Rv3274c] or fadE26 [Rv3504] or fadE27 [Rv3505] or fadE29 [Rv3543c] or fadE28 [Rv3544c] or fadE30 [Rv3560c] or fadE31 [Rv3562] or fadE32 [Rv3563] or fadE33 [Rv3564] or fadE34 [Rv3573c] or fadE36 [Rv3761c] or fadE35 [Rv3797] or fadE8 [Rv0672] or fadE19 [Rv2500c]) and (echA1 [Rv0222] or echA2 [Rv0456c] or echA3 [Rv0632c] or echA4 [Rv0673] or echA5 [Rv0675] or echA7 [Rv0971c] or echA8 [Rv1070c] or echA9 [Rv1071c] or echA11 [Rv1141c] or echA10 [Rv1142c] or echA12 [Rv1472] or echA13 [Rv1935c] or echA14 [Rv2486] or echA15 [Rv2679] or echA16 [Rv2831] or echA17 [Rv3039c] or echA19 [Rv3516] or echA20 [Rv3550] or echA21 [Rv3774] or echA6 [Rv0905] or Rv3374 or echA18 [Rv3373]) and (fadB2 [Rv0468] or fadB3 [Rv1715] or fadB5 [Rv1912c] or fadB4 [Rv3141]) and (fadA2 [Rv0243] or fadA3 [Rv1074c] or fadA5 [Rv3546] or fadA6 [Rv3556c] or fadA4 [Rv1323] or Rv0859).
- EICOSANOATE + COA + ATP → EICOSANOYL-COA + AMP + PPi in the cytosol. R545, encoded by fadD34 [Rv0035] or fadD10 [Rv0099] or fadD7 [Rv0119] or fadD5 [Rv0166] or fadD4 [Rv0214] or fadD2 [Rv0270] or Rv0275c or fadD30 [Rv0404] or fadD8 [Rv0551c] or Rv0852 or fadD14 [Rv1058] or fadD21 [Rv1185c] or fadD36 [Rv1193] or fadD6 [Rv1206] or mbtM [Rv1345] or fadD12 [Rv1427c] or fadD25 [Rv1521] or fadD24 [Rv1529] or fadD1 [Rv1750c] or fadD31 [Rv1925] or fadD15 [Rv2187] or fadD35 [Rv2505c] or fadD9 [Rv2590] or fadD26 [Rv2930] or fadD28 [Rv2941] or fadD22 [Rv2948c] or fadD29 [Rv2950c] or fadD13 [Rv3089] or fadD17 [Rv3506] or fadD18 [Rv3513c] or fadD19 [Rv3515c] or fadD3 [Rv3561] or fadD32 [Rv3801c] or fadD23 [Rv3826].
- HEXACOSANOATE + COA + ATP → HEXACOSANOYL-COA + AMP + PPi in the cytosol. R548, encoded by fadD34 [Rv0035] or fadD10 [Rv0099] or fadD7 [Rv0119] or fadD5 [Rv0166] or fadD4 [Rv0214] or fadD2 [Rv0270] or Rv0275c or fadD30 [Rv0404] or fadD8 [Rv0551c] or Rv0852 or fadD14 [Rv1058] or fadD21 [Rv1185c] or fadD36 [Rv1193] or fadD6 [Rv1206] or mbtM [Rv1345] or fadD12 [Rv1427c] or fadD25 [Rv1521] or fadD24 [Rv1529] or fadD1 [Rv1750c] or fadD31 [Rv1925] or fadD15 [Rv2187] or fadD35 [Rv2505c] or fadD9 [Rv2590] or fadD26 [Rv2930] or fadD28 [Rv2941] or fadD22 [Rv2948c] or fadD29 [Rv2950c] or fadD13 [Rv3089] or fadD17 [Rv3506] or fadD18 [Rv3513c] or fadD19 [Rv3515c] or fadD3 [Rv3561] or fadD32 [Rv3801c] or fadD23 [Rv3826].
- HEXADECANOATE + COA + ATP → HEXADECANOYL-COA + AMP + PPi in the cytosol. R541, encoded by fadD34 [Rv0035] or fadD10 [Rv0099] or fadD7 [Rv0119] or fadD5 [Rv0166] or fadD4 [Rv0214] or fadD2 [Rv0270] or Rv0275c or fadD30 [Rv0404] or fadD8 [Rv0551c] or Rv0852 or fadD14 [Rv1058] or fadD21 [Rv1185c] or fadD36 [Rv1193] or fadD6 [Rv1206] or mbtM [Rv1345] or fadD12 [Rv1427c] or fadD25 [Rv1521] or fadD24 [Rv1529] or fadD1 [Rv1750c] or fadD31 [Rv1925] or fadD15 [Rv2187] or fadD35 [Rv2505c] or fadD9 [Rv2590] or fadD26 [Rv2930] or fadD28 [Rv2941] or fadD22 [Rv2948c] or fadD29 [Rv2950c] or fadD13 [Rv3089] or fadD17 [Rv3506] or fadD18 [Rv3513c] or fadD19 [Rv3515c] or fadD3 [Rv3561] or fadD32 [Rv3801c] or fadD23 [Rv3826].
- MAG → GL + 0.2 HEXADECANOATE + 0.1 OCTADECANOATE + 0.1 9-OCTADECENOATE + 0.1 EICOSANOATE + 0.1 tetracosanoate + 0.1 HEXACOSANOATE + 0.1 PENTADECANOATE + 0.1 NONADECANOATE in the cytosol. R574, encoded by Rv0183 or Rv2854.
- GL + ATP → ADP + GL3P in the cytosol. R1, encoded by glpK [Rv3696c].
- CDPDG + GL3P ⇌ PGP + CMP in the cytosol. R592, encoded by pgsA3 [Rv2746c].
- PGP → PI + PG in the cytosol. R593, encoded by unknown gene.
- 0.647 CDPDG + 0.647 PG → 0.647 CMP + CL in the cytosol. CL, encoded by pgsA2 [Rv1822].
- GL + NADP ⇌ T3 + NADPH in the cytosol. R2, encoded by gpdA2 [Rv2982c] or Rv0564 or adhC [Rv3045].
- GL + NAD ⇌ T3 + NADH in the cytosol. R3, encoded by adhE1 [Rv0162c].
- T3 + NAD → DGLYCERATE + NADH in the cytosol. R5, encoded by aldC [Rv2858c] or Rv0458.
- DGLYCERATE + ATP → 3PG + ADP in the cytosol. R6, encoded by Rv2205c.
- 3PG + NAD → PHP + NADH in the cytosol. R247, encoded by serA1 [Rv2996c].
- NONADECANOATE + COA + ATP → NONADECANOYL-COA + AMP + PPi in the cytosol. R551, encoded by fadD34 [Rv0035] or fadD10 [Rv0099] or fadD7 [Rv0119] or fadD5 [Rv0166] or fadD4 [Rv0214] or fadD2 [Rv0270] or Rv0275c or fadD30 [Rv0404] or fadD8 [Rv0551c] or Rv0852 or fadD14 [Rv1058] or fadD21 [Rv1185c] or fadD36 [Rv1193] or fadD6 [Rv1206] or mbtM [Rv1345] or fadD12 [Rv1427c] or fadD25 [Rv1521] or fadD24 [Rv1529] or fadD1 [Rv1750c] or fadD31 [Rv1925] or fadD15 [Rv2187] or fadD35 [Rv2505c] or fadD9 [Rv2590] or fadD26 [Rv2930] or fadD28 [Rv2941] or fadD22 [Rv2948c] or fadD29 [Rv2950c] or fadD13 [Rv3089] or fadD17 [Rv3506] or fadD18 [Rv3513c] or fadD19 [Rv3515c] or fadD3 [Rv3561] or fadD32 [Rv3801c] or fadD23 [Rv3826].
- OCTADECANOATE + COA + ATP → OCTADECANOYL-COA + AMP + PPi in the cytosol. R543, encoded by fadD34 [Rv0035] or fadD10 [Rv0099] or fadD7 [Rv0119] or fadD5 [Rv0166] or fadD4 [Rv0214] or fadD2 [Rv0270] or Rv0275c or fadD30 [Rv0404] or fadD8 [Rv0551c] or Rv0852 or fadD14 [Rv1058] or fadD21 [Rv1185c] or fadD36 [Rv1193] or fadD6 [Rv1206] or mbtM [Rv1345] or fadD12 [Rv1427c] or fadD25 [Rv1521] or fadD24 [Rv1529] or fadD1 [Rv1750c] or fadD31 [Rv1925] or fadD15 [Rv2187] or fadD35 [Rv2505c] or fadD9 [Rv2590] or fadD26 [Rv2930] or fadD28 [Rv2941] or fadD22 [Rv2948c] or fadD29 [Rv2950c] or fadD13 [Rv3089] or fadD17 [Rv3506] or fadD18 [Rv3513c] or fadD19 [Rv3515c] or fadD3 [Rv3561] or fadD32 [Rv3801c] or fadD23 [Rv3826].
- PENTADECANOATE + COA + ATP → PENTADECANOYL-COA + AMP + PPi in the cytosol. R549, encoded by fadD34 [Rv0035] or fadD10 [Rv0099] or fadD7 [Rv0119] or fadD5 [Rv0166] or fadD4 [Rv0214] or fadD2 [Rv0270] or Rv0275c or fadD30 [Rv0404] or fadD8 [Rv0551c] or Rv0852 or fadD14 [Rv1058] or fadD21 [Rv1185c] or fadD36 [Rv1193] or fadD6 [Rv1206] or mbtM [Rv1345] or fadD12 [Rv1427c] or fadD25 [Rv1521] or fadD24 [Rv1529] or fadD1 [Rv1750c] or fadD31 [Rv1925] or fadD15 [Rv2187] or fadD35 [Rv2505c] or fadD9 [Rv2590] or fadD26 [Rv2930] or fadD28 [Rv2941] or fadD22 [Rv2948c] or fadD29 [Rv2950c] or fadD13 [Rv3089] or fadD17 [Rv3506] or fadD18 [Rv3513c] or fadD19 [Rv3515c] or fadD3 [Rv3561] or fadD32 [Rv3801c] or fadD23 [Rv3826].
- tetracosanoate + COA + ATP → TETRACOSANOYL-COA + AMP + PPi in the cytosol. R547, encoded by fadD34 [Rv0035] or fadD10 [Rv0099] or fadD7 [Rv0119] or fadD5 [Rv0166] or fadD4 [Rv0214] or fadD2 [Rv0270] or Rv0275c or fadD30 [Rv0404] or fadD8 [Rv0551c] or Rv0852 or fadD14 [Rv1058] or fadD21 [Rv1185c] or fadD36 [Rv1193] or fadD6 [Rv1206] or mbtM [Rv1345] or fadD12 [Rv1427c] or fadD25 [Rv1521] or fadD24 [Rv1529] or fadD1 [Rv1750c] or fadD31 [Rv1925] or fadD15 [Rv2187] or fadD35 [Rv2505c] or fadD9 [Rv2590] or fadD26 [Rv2930] or fadD28 [Rv2941] or fadD22 [Rv2948c] or fadD29 [Rv2950c] or fadD13 [Rv3089] or fadD17 [Rv3506] or fadD18 [Rv3513c] or fadD19 [Rv3515c] or fadD3 [Rv3561] or fadD32 [Rv3801c] or fadD23 [Rv3826].
- PA + CTP ⇌ CDPDG + PPi in the cytosol. R588, encoded by cdsA [Rv2881c].
- SMMALONYLCOA ⇌ RMMALONYLCOA in the cytosol. R157, encoded by unknown gene.
- RMMALONYLCOA + 0.001 COB-III → SUCCOA in the cytosol. R158, encoded by mutA [Rv1492] and mutB [Rv1493].
- SUCCOA + 0.001 COB-III → RMMALONYLCOA in the cytosol. R159, encoded by mutA [Rv1492] and mutB [Rv1493].
- SUCCOA + HSER ⇌ OSLHSER + COA in the cytosol. R239, encoded by unknown gene.
- OSLHSER → SUCC + OBUT + NH3 in the cytosol. R256, encoded by metB [Rv1079].
- SHCHC → OSB in the cytosol. R414, encoded by unknown gene.
- OSB + COA + ATP → OSBCOA + AMP + PPi in the cytosol. R415, encoded by menE [Rv0542c] and menC [Rv0553].
- OSBCOA → DHN + COA in the cytosol. R416, encoded by menB [Rv0548c].
- TYR → TS-COSH-TYR in the cytosol. R465, encoded by unknown gene.
- HISOLP → HISOL + PI in the cytosol. R268, encoded by hisB [Rv1601].
- HISOL + 2 NAD → HIS + 2 NADH in the cytosol. R269, encoded by hisD [Rv1599].
- THI → AHMMP + HEMT in the cytosol. R474, encoded by unknown gene.
- FADH2 + METTHF → MTHF + FAD in the cytosol. R108, encoded by unknown gene.
- SDAPIM → SUCC + DAPIM in the cytosol. R236, encoded by dapE [Rv1202].
- DAPIM ⇌ MDAPIM in the cytosol. R237, encoded by dapF [Rv2726c].
- MDAPIM → LYS + CO2 in the cytosol. R238, encoded by lysA [Rv1293].
- LYS → CADA + CO2 in the cytosol. R182, encoded by Rv2531c.
- ORN → PTRSC + CO2 in the cytosol. R146, encoded by Rv2531c.
- SAM + PTRSC → 5MTA + SPRMD in the cytosol. R147, encoded by speE [Rv2601].
- 5MTA + PI → AD + MTR1P in the cytosol. R332, encoded by Rv0535.
- 2 P5C + NADPH + NADH ⇌ 2 PRO + NADP + NAD in the cytosol. R202, encoded by proC [Rv0500].
- PRO + FAD → P5C + FADH2 in the cytosol. R138, encoded by Rv1188.
- GLN + 2 ATP + CO2 → CAP + GLU + 2 ADP + PI in the cytosol. R208, encoded by carA [Rv1383] and carB [Rv1384].
- ASP + CAP → CAASP + PI in the cytosol. R288, encoded by pyrB [Rv1380].
- CAASP ⇌ DOROA in the cytosol. R289, encoded by pyrC [Rv1381].
- O2 + DOROA → OROA + H2O2 in the cytosol. R290, encoded by pyrD [Rv2139].
- ASP + GLN + ATP → GLU + ASN + AMP + PPi in the cytosol. R226, encoded by asnB [Rv2201].
- ASN → ASP + NH3 in the cytosol. R177, encoded by ansA [Rv1538c].
- ASP → bALA + CO2 in the cytosol. R176, encoded by panD [Rv3601c].
- ASP + ATP → ASP4P + ADP in the cytosol. R227, encoded by ask [Rv3709c].
- ASP4P + NADPH → ASPSA + NADP + PI in the cytosol. R228, encoded by asd [Rv3708c].
- ASPSA + NADPH → HSER + NADP in the cytosol. R229, encoded by thrA [Rv1294].
- HSER + ATP → PHSER + ADP in the cytosol. R230, encoded by thrB [Rv1296].
- PHSER → THR + PI in the cytosol. R231, encoded by thrC [Rv1295].
- THR + NAD → 2A3KB + NADH in the cytosol. R178, encoded by mscR [Rv2259].
- 2A3KB → AMINOACETONE + CO2 in the cytosol. R179, encoded by unknown gene.
- AMINOACETONE + NADH → (R)-1-aminopropan-2-ol + NAD in the cytosol. R180, encoded by unknown gene.
- THR → OBUT + NH3 in the cytosol. R215, encoded by ilvA [Rv1559].
- ASP + O2 → ISUCC + H2O2 in the cytosol. R363, encoded by nadB [Rv1595].
- GLN + UTP + ATP → GLU + ADP + CTP + PI in the cytosol. R295, encoded by pyrG [Rv1699].
- CDP + ATP ⇌ CTP + ADP in the cytosol. R306, encoded by ndkA [Rv2445c].
- 0.641 UTP + 0.708 CTP + 1.98 ATP + 1.13 GTP → RNA + 1.25 ADP + 1.25 PI + 3.21 PPi in the cytosol. RNA, encoded by unknown gene.
- SUCCSAL + NADP → SUCC + NADPH in the cytosol. R137, encoded by gabD1 [Rv0234c] or gabD2 [Rv1731].
- ICIT → GLX + SUCC in the cytosol. R102, encoded by icl1 [Rv0467] or (aceAa [Rv1915] and aceAb [Rv1916]).
- CIT → OA + AC in the cytosol. R66, encoded by Rv3075c.
- MAN1P ⇌ MAN6P in the cytosol. R12, encoded by pmmA [Rv3257c] or pmmB [Rv3308].
- MAN1P + GTP → GDPMAN + PI in the cytosol. R13, encoded by manB [Rv3264c].
- GDPMAN → GDPDHDOMAN in the cytosol. R15, encoded by gca [Rv0112] or gmdA [Rv1511].
- GDPDHDOMAN → GDPDHDOGAL in the cytosol. R16, encoded by epiA [Rv1512].
- GDPDHDOGAL + NADPH → GDPFUC + NADP in the cytosol. R17, encoded by epiA [Rv1512].
- GLAC + ATP → GAL1P + ADP in the cytosol. R18, encoded by galK [Rv0620].
- GAL1P + UTP → UDPGAL + PPi in the cytosol. R19, encoded by Rv0619 or galT [Rv0618].
- UDPG ⇌ UDPGAL in the cytosol. R20, encoded by galE1 [Rv3634c] or galE2 [Rv0501] or galE3 [Rv0536].
- UDPGAL → UDPGALF in the cytosol. R711, encoded by glf [Rv3809c].
- MLT → 2 GLC in the cytosol. R24, encoded by aglA [Rv2471].
- FRU ⇌ GLC in the cytosol. R9, encoded by unknown gene.
- GLC + ATP → G6P + ADP in the cytosol. R33, encoded by Rv0650.
- G6P + UDPG → TRE6P + UDP in the cytosol. R27, encoded by otsA [Rv3490].
- TRE6P → PI + TRE in the cytosol. R31, encoded by otsB2 [Rv3372].
- G6P ⇌ bDG6P in the cytosol. R37, encoded by pgi [Rv0946c].
- bDG6P ⇌ IP in the cytosol. R22, encoded by ino1 [Rv0046c] or (pgsA1 [Rv2612c] and pgsA2 [Rv1822]).
- IP → PI + MI in the cytosol. R23, encoded by suhB [Rv2701c].
- bDG1P ⇌ bDG6P in the cytosol. R29, encoded by Rv3400.
- G6P ⇌ G1P in the cytosol. R38, encoded by pgmA [Rv3068c].
- G1P + UTP → UDPG + PPi in the cytosol. R21, encoded by galU [Rv0993].
- GLC + (n)POLYP → G6P + (n-1)POLYP in the cytosol. R35, encoded by ppgK [Rv2702].
- (n-1)POLYP + ATP ⇌ (n)POLYP + ADP in the cytosol. R132, encoded by ppk1 [Rv2984].
- bDGLC + (n)POLYP → bDG6P + (n-1)POLYP in the cytosol. R36, encoded by ppgK [Rv2702].
- 5.5 GLC → GLUCAN in the cytosol. GLUCAN, encoded by unknown gene.
- SUC → GLC + FRU in the cytosol. R25, encoded by aglA [Rv2471].
- FRU ⇌ MAN in the cytosol. R10, encoded by unknown gene.
- CELB → 2 bDGLC in the cytosol. R26, encoded by bglS [Rv0186].
- bDGLC + ATP → bDG6P + ADP in the cytosol. R34, encoded by Rv0650.
- MLT + PI → bDG1P + bDGLC in the cytosol. R28, encoded by Rv3401.
- PROPANOATE + ATP → PROPIONYLP + ADP in the cytosol. R79, encoded by ackA [Rv0409].
- PROPANOATE + COA + ATP → PROPIONYLCOA + AMP + PPi in the cytosol. R81, encoded by acs [Rv3667].
- SLF + ATP → APS + PPi in the cytosol. R109, encoded by cysD [Rv1285].
- APS + ATP → PAPS + ADP in the cytosol. R110, encoded by Rv1286.
- APS + RTHIO → AMP + H2SO3 + OTHIO in the cytosol. R111, encoded by cysH [Rv2392].
- OTHIO + NADPH → RTHIO + NAD in the cytosol. R310, encoded by trxB2 [Rv3913].
- RTHIO + CDP + O2 → OTHIO + dCDP in the cytosol. R297, encoded by nrdE [Rv3051c] and nrdF2 [Rv3048c].
- dCDP + ATP → dCTP + ADP in the cytosol. R299, encoded by ndkA [Rv2445c].
- dCTP → dUTP + NH3 in the cytosol. R300, encoded by dcd [Rv0321].
- dUTP → dUMP + PPi in the cytosol. R301, encoded by dut [Rv2697c].
- dUDP + ATP ⇌ ADP + dUTP in the cytosol. R329, encoded by ndkA [Rv2445c].
- dCTP → dCMP + PPi in the cytosol. R308, encoded by unknown gene.
- dCMP + ATP ⇌ dCDP + ADP in the cytosol. R309, encoded by cmk [Rv1712].
- RTHIO + UDP + O2 → dUDP + OTHIO in the cytosol. R330, encoded by nrdE [Rv3051c] and nrdF2 [Rv3048c].
- RTHIO + ADP + O2 → dADP + OTHIO in the cytosol. R352, encoded by nrdE [Rv3051c] and nrdF2 [Rv3048c].
- GDP + RTHIO + O2 → OTHIO + dGDP in the cytosol. R359, encoded by nrdE [Rv3051c] and nrdF2 [Rv3048c].
- dGMP + ATP ⇌ ADP + dGDP in the cytosol. R327, encoded by gmk [Rv1389].
- ATP + dGDP ⇌ dGTP + ADP in the cytosol. R361, encoded by ndkA [Rv2445c].
- dGTP → dGMP + PPi in the cytosol. R346, encoded by unknown gene.
- FE3 + NADPH ⇌ FE2 + NADP in the cytosol. R124, encoded by fprA [Rv3106].
- ADP + PI + 4 H ⇌ ATP in the cytosol. R128, encoded by atpA [Rv1308] and atpB [Rv1304] and atpC [Rv1311] and atpD [Rv1310] and atpE [Rv1305] and atpF [Rv1306] and atpG [Rv1309] and atpH [Rv1307].
- ATP → ADP + PI in the cytosol. R129, encoded by mgtC [Rv1811].
- PPi → 2 PI in the cytosol. R130, encoded by ppa [Rv3628].
- PPi → 2 PI + H in the cytosol. R131, encoded by ppa [Rv3628].
- 2 H2O2 → O2 in the cytosol. R134, encoded by katG [Rv1908c].
- Urea → NH3 + CO2 in the cytosol. R148, encoded by ureC [Rv1850] and ureB [Rv1849] and ureA [Rv1848] and ureD [Rv1853] and ureF [Rv1851] and ureG [Rv1852].
- SAH → ADN + HCYS in the cytosol. R260, encoded by sahH [Rv3248c].
- UDP + ATP ⇌ ADP + UTP in the cytosol. R294, encoded by ndkA [Rv2445c].
- NH3 + UTP + ATP → CTP + ADP + PI in the cytosol. R296, encoded by pyrG [Rv1699].
- CMP + ATP ⇌ ADP + CDP in the cytosol. R307, encoded by cmk [Rv1712].
- ATP → cAMP + PPi in the cytosol. R323, encoded by cya [Rv1625c].
- cAMP → AMP in the cytosol. R325, encoded by unknown gene.
- GTP → cGMP + PPi in the cytosol. R324, encoded by Rv2435c.
- cGMP → GMP in the cytosol. R326, encoded by unknown gene.
- GN + R1P ⇌ GSN + PI in the cytosol. R341, encoded by deoD [Rv3307].
- ATP + GTP → ppGpp + AMP in the cytosol. R347, encoded by relA [Rv2583c].
- ppGpp → GDP + PPi in the cytosol. R348, encoded by relA [Rv2583c].
- AMP + ATP ⇌ 2 ADP in the cytosol. R351, encoded by adk [Rv0733].
- GDP + ATP ⇌ ADP + GTP in the cytosol. R358, encoded by ndkA [Rv2445c].
- NAM ⇌ NAC + NH3 in the cytosol. R366, encoded by pncA [Rv2043c].
- R1P + NAC → NACD + PI in the cytosol. R371, encoded by deoD [Rv3307].
- NACD + ATP → NACN + ADP in the cytosol. R373, encoded by pknG [Rv0410c].
- R1P + NAM → NAMD + PI in the cytosol. R372, encoded by deoD [Rv3307].
- NAMD + ATP → NAMN + ADP in the cytosol. R374, encoded by unknown gene.
- NAMN + ATP → NAD + PPi in the cytosol. R375, encoded by nadD [Rv2421c].
- NAD + NADPH ⇌ NADP + NADH in the cytosol. R376, encoded by pntAa [Rv0155] and pntB [Rv0157] and pntAb [Rv0156].
- NAD + ATP → NADP + ADP in the cytosol. R377, encoded by ppnK [Rv1695].
- NADP → NAD + PI in the cytosol. R378, encoded by unknown gene.
- NADPH + NAD → NADP + NADH in the cytosol. R379, encoded by sthA [Rv2713] or lpdA [Rv3303c].
- NAD → AMP + NAMN in the cytosol. R380, encoded by nudC [Rv3199c].
- GTP → D6RP5P + FOR + PPi in the cytosol. R381, encoded by ribA2 [Rv1415] or ribA1 [Rv1940].
- D6RP5P → A6RP5P + NH3 in the cytosol. R382, encoded by ribD [Rv2671] or ribG [Rv1409].
- A6RP5P + NADPH → A6RP5P2 + NADP in the cytosol. R383, encoded by ribD [Rv2671] or ribG [Rv1409].
- A6RP5P2 → A6RP + PI in the cytosol. R384, encoded by unknown gene.
- COA → ACP in the cytosol. R398, encoded by acpS [Rv2523c] or pptT [Rv2794c].
- GTP → FOR + AHTD in the cytosol. R399, encoded by folE [Rv3609c].
- AHTD → DHP + 3 PI in the cytosol. R400, encoded by phoP [Rv0757] and phoR [Rv0758].
- DHP → AHHMP + GLAL in the cytosol. R401, encoded by folB [Rv3607c].
- AHHMP + ATP → AHHMD + AMP in the cytosol. R402, encoded by folK [Rv3606c].
- GLAL + NAD → GLYCOLATE + NADH in the cytosol. R104, encoded by unknown gene.
- GLYCOLATE + O2 → GLX + H2O2 in the cytosol. R105, encoded by Rv1257c.
- CO2 → HCO3 in the cytosol. R425, encoded by canB [Rv3588c] or canA [Rv1284].
- GTP → 8-amino-2,12,12-trihydroxy-4,4a,5a,6,9,10,11,11a,12,12a-decahydro-[1,3,2]dioxaphosphinino[4',5':5,6]pyrano[3,2-g]pteridine 2-oxide + PPi in the cytosol. R461, encoded by moaA1 [Rv3109] and moeB2 [Rv3116] and moaC1 [Rv3111].
- LLAC + GTP → 2-PHOSPHO-L-LACTATE + GDP in the cytosol. R475, encoded by unknown gene.
- 2-PHOSPHO-L-LACTATE + GTP → LPPG + PPi in the cytosol. R476, encoded by unknown gene.
- 2 COA → MBT-HOLO in the cytosol. R486, encoded by acpS [Rv2523c].
- Hexanoate + COA + ATP → Hexanoyl-CoA + AMP + PPi in the cytosol. R537, encoded by fadD34 [Rv0035] or fadD10 [Rv0099] or fadD7 [Rv0119] or fadD5 [Rv0166] or fadD4 [Rv0214] or fadD2 [Rv0270] or Rv0275c or fadD30 [Rv0404] or fadD8 [Rv0551c] or Rv0852 or fadD14 [Rv1058] or fadD21 [Rv1185c] or fadD36 [Rv1193] or fadD6 [Rv1206] or mbtM [Rv1345] or fadD12 [Rv1427c] or fadD25 [Rv1521] or fadD24 [Rv1529] or fadD1 [Rv1750c] or fadD31 [Rv1925] or fadD15 [Rv2187] or fadD35 [Rv2505c] or fadD9 [Rv2590] or fadD26 [Rv2930] or fadD28 [Rv2941] or fadD22 [Rv2948c] or fadD29 [Rv2950c] or fadD13 [Rv3089] or fadD17 [Rv3506] or fadD18 [Rv3513c] or fadD19 [Rv3515c] or fadD3 [Rv3561] or fadD32 [Rv3801c] or fadD23 [Rv3826].
- DECANOATE + COA + ATP → DECANOYL-COA + AMP + PPi in the cytosol. R538, encoded by fadD34 [Rv0035] or fadD10 [Rv0099] or fadD7 [Rv0119] or fadD5 [Rv0166] or fadD4 [Rv0214] or fadD2 [Rv0270] or Rv0275c or fadD30 [Rv0404] or fadD8 [Rv0551c] or Rv0852 or fadD14 [Rv1058] or fadD21 [Rv1185c] or fadD36 [Rv1193] or fadD6 [Rv1206] or mbtM [Rv1345] or fadD12 [Rv1427c] or fadD25 [Rv1521] or fadD24 [Rv1529] or fadD1 [Rv1750c] or fadD31 [Rv1925] or fadD15 [Rv2187] or fadD35 [Rv2505c] or fadD9 [Rv2590] or fadD26 [Rv2930] or fadD28 [Rv2941] or fadD22 [Rv2948c] or fadD29 [Rv2950c] or fadD13 [Rv3089] or fadD17 [Rv3506] or fadD18 [Rv3513c] or fadD19 [Rv3515c] or fadD3 [Rv3561] or fadD32 [Rv3801c] or fadD23 [Rv3826].
- DODECANOATE + COA + ATP → DODECANOYL-COA + AMP + PPi in the cytosol. R539, encoded by fadD34 [Rv0035] or fadD10 [Rv0099] or fadD7 [Rv0119] or fadD5 [Rv0166] or fadD4 [Rv0214] or fadD2 [Rv0270] or Rv0275c or fadD30 [Rv0404] or fadD8 [Rv0551c] or Rv0852 or fadD14 [Rv1058] or fadD21 [Rv1185c] or fadD36 [Rv1193] or fadD6 [Rv1206] or mbtM [Rv1345] or fadD12 [Rv1427c] or fadD25 [Rv1521] or fadD24 [Rv1529] or fadD1 [Rv1750c] or fadD31 [Rv1925] or fadD15 [Rv2187] or fadD35 [Rv2505c] or fadD9 [Rv2590] or fadD26 [Rv2930] or fadD28 [Rv2941] or fadD22 [Rv2948c] or fadD29 [Rv2950c] or fadD13 [Rv3089] or fadD17 [Rv3506] or fadD18 [Rv3513c] or fadD19 [Rv3515c] or fadD3 [Rv3561] or fadD32 [Rv3801c] or fadD23 [Rv3826].
- TETRADECANOATE + COA + ATP → Myristoyl-CoA + AMP + PPi in the cytosol. R540, encoded by fadD34 [Rv0035] or fadD10 [Rv0099] or fadD7 [Rv0119] or fadD5 [Rv0166] or fadD4 [Rv0214] or fadD2 [Rv0270] or Rv0275c or fadD30 [Rv0404] or fadD8 [Rv0551c] or Rv0852 or fadD14 [Rv1058] or fadD21 [Rv1185c] or fadD36 [Rv1193] or fadD6 [Rv1206] or mbtM [Rv1345] or fadD12 [Rv1427c] or fadD25 [Rv1521] or fadD24 [Rv1529] or fadD1 [Rv1750c] or fadD31 [Rv1925] or fadD15 [Rv2187] or fadD35 [Rv2505c] or fadD9 [Rv2590] or fadD26 [Rv2930] or fadD28 [Rv2941] or fadD22 [Rv2948c] or fadD29 [Rv2950c] or fadD13 [Rv3089] or fadD17 [Rv3506] or fadD18 [Rv3513c] or fadD19 [Rv3515c] or fadD3 [Rv3561] or fadD32 [Rv3801c] or fadD23 [Rv3826].
- 9-HEXADECENOATE + COA + ATP → 9-HEXADECENOYL-COA + AMP + PPi in the cytosol. R542, encoded by fadD34 [Rv0035] or fadD10 [Rv0099] or fadD7 [Rv0119] or fadD5 [Rv0166] or fadD4 [Rv0214] or fadD2 [Rv0270] or Rv0275c or fadD30 [Rv0404] or fadD8 [Rv0551c] or Rv0852 or fadD14 [Rv1058] or fadD21 [Rv1185c] or fadD36 [Rv1193] or fadD6 [Rv1206] or mbtM [Rv1345] or fadD12 [Rv1427c] or fadD25 [Rv1521] or fadD24 [Rv1529] or fadD1 [Rv1750c] or fadD31 [Rv1925] or fadD15 [Rv2187] or fadD35 [Rv2505c] or fadD9 [Rv2590] or fadD26 [Rv2930] or fadD28 [Rv2941] or fadD22 [Rv2948c] or fadD29 [Rv2950c] or fadD13 [Rv3089] or fadD17 [Rv3506] or fadD18 [Rv3513c] or fadD19 [Rv3515c] or fadD3 [Rv3561] or fadD32 [Rv3801c] or fadD23 [Rv3826].
- Docosanoate + COA + ATP → DOCOSANOYL-COA + AMP + PPi in the cytosol. R546, encoded by fadD34 [Rv0035] or fadD10 [Rv0099] or fadD7 [Rv0119] or fadD5 [Rv0166] or fadD4 [Rv0214] or fadD2 [Rv0270] or Rv0275c or fadD30 [Rv0404] or fadD8 [Rv0551c] or Rv0852 or fadD14 [Rv1058] or fadD21 [Rv1185c] or fadD36 [Rv1193] or fadD6 [Rv1206] or mbtM [Rv1345] or fadD12 [Rv1427c] or fadD25 [Rv1521] or fadD24 [Rv1529] or fadD1 [Rv1750c] or fadD31 [Rv1925] or fadD15 [Rv2187] or fadD35 [Rv2505c] or fadD9 [Rv2590] or fadD26 [Rv2930] or fadD28 [Rv2941] or fadD22 [Rv2948c] or fadD29 [Rv2950c] or fadD13 [Rv3089] or fadD17 [Rv3506] or fadD18 [Rv3513c] or fadD19 [Rv3515c] or fadD3 [Rv3561] or fadD32 [Rv3801c] or fadD23 [Rv3826].
- HEPTADECANOATE + COA + ATP → HEPTADECANOYL-COA + AMP + PPi in the cytosol. R550, encoded by fadD34 [Rv0035] or fadD10 [Rv0099] or fadD7 [Rv0119] or fadD5 [Rv0166] or fadD4 [Rv0214] or fadD2 [Rv0270] or Rv0275c or fadD30 [Rv0404] or fadD8 [Rv0551c] or Rv0852 or fadD14 [Rv1058] or fadD21 [Rv1185c] or fadD36 [Rv1193] or fadD6 [Rv1206] or mbtM [Rv1345] or fadD12 [Rv1427c] or fadD25 [Rv1521] or fadD24 [Rv1529] or fadD1 [Rv1750c] or fadD31 [Rv1925] or fadD15 [Rv2187] or fadD35 [Rv2505c] or fadD9 [Rv2590] or fadD26 [Rv2930] or fadD28 [Rv2941] or fadD22 [Rv2948c] or fadD29 [Rv2950c] or fadD13 [Rv3089] or fadD17 [Rv3506] or fadD18 [Rv3513c] or fadD19 [Rv3515c] or fadD3 [Rv3561] or fadD32 [Rv3801c] or fadD23 [Rv3826].
- 1.16 TAGcat ⇌ TAGbio in the cytosol. R571b, encoded by unknown gene.
- TAGcat → DAG + 0.2 HEXADECANOATE + 0.1 OCTADECANOATE + 0.1 9-OCTADECENOATE + 0.1 EICOSANOATE + 0.1 tetracosanoate + 0.1 HEXACOSANOATE + 0.1 PENTADECANOATE + 0.1 NONADECANOATE in the cytosol. R572, encoded by lipY [Rv3097c].
- PHOSPHATIDYLCHOLINE → DAG in the cytosol. R590, encoded by lipW [Rv0217c] or lipC [Rv0220] or lipG [Rv0646c] or lipU [Rv1076] or Rv1104 or Rv1105 or nlhH [Rv1399c] or lipI [Rv1400c] or lipO [Rv1426c] or lipL [Rv1497] or Rv1755c or lipJ [Rv1900c] or lipD [Rv1923] or lipT [Rv2045c] or lipM [Rv2284] or plcC [Rv2349c] or plcB [Rv2350c] or plcA [Rv2351c] or mbtJ [Rv2385] or lipP [Rv2463] or lipQ [Rv2485c] or lipN [Rv2970c] or lipR [Rv3084] or mesT [Rv3176c] or lipV [Rv3203] or lipF [Rv3487c] or lipE [Rv3775].
- COA → MAS in the cytosol. R643, encoded by unknown gene.
- BSA [cytosol] → 0.05 ILExt [extra_organism] + 0.05 VALxt [extra_organism] + 0.05 METxt [extra_organism] + 0.05 ALAxt [extra_organism] + 0.05 HISxt [extra_organism] + 0.05 LYSxt [extra_organism] + 0.05 LEUxt [extra_organism] + 0.05 ARGxt [extra_organism] + 0.05 ASPxt [extra_organism] + 0.05 SERxt [extra_organism] + 0.05 GLUxt [extra_organism] + 0.05 GLNxt [extra_organism] + 0.05 THRxt [extra_organism] + 0.05 TRPxt [extra_organism] + 0.05 TYRxt [extra_organism] + 0.05 CYSxt [extra_organism] + 0.05 ASNxt [extra_organism] + 0.05 GLYxt [extra_organism] + 0.05 PROxt [extra_organism] + 0.05 PHExt [extra_organism]. R928, encoded by unknown gene.
- RIB + ATP → ADP + R5P in the cytosol. R7, encoded by rbsK [Rv2436].
- ACAL + NAD → AC + NADH in the cytosol. R68, encoded by Rv0458.
- ACAL + NADH ⇌ ETH + NAD in the cytosol. R73, encoded by adhA [Rv1862] or adh [Rv1530] or adhE1 [Rv0162c] or adhB [Rv0761c].
- ACAL + NADPH ⇌ ETH + NADP in the cytosol. R74, encoded by adhC [Rv3045].
- RIB + ATP → DR5P + ADP in the cytosol. R98, encoded by rbsK [Rv2436].
- DR5P → ACAL + G3P in the cytosol. R99, encoded by deoC [Rv0478].